Pathway figure: A Differentiation-Based Phylogeny of Cancer Subtypes
Paper: A Differentiation-Based Phylogeny of Cancer Subtypes. Markus Riester, et al. PLoS Comput Biol. 2010 May;6(5):e1000777. PMC2865519, F3
Text mining of the figure suggests these Homo sapiens genes: ERG, SC5D, KCNH7, KCNH6, KCNH2, CUZD1

Caption: The figure shows the consensus tree of breast cancer subgroups. We use expression data of 483 breast cancer samples subdivided as shown in . The tree is rooted with expression data of human mesenchymal stem cells (hMSCs). We also include expression data of fully differentiated normal breast tissue. The differentiation pathway from hESC to fully differentiated breast tissue is indicated in purple, and the pink dots represent the common ancestors of (sets of) subgroups. The boxed numbers specify the bootstrap values of branches. The phylogeny ranks the breast cancer subtypes according to their dissimilarity from stem cells as ER− grade 3, ER− grade 2, ER+ grade 3, followed by ER− grade 1, ER+ grade 2 and ER+ grade 1.
